# L-2,4-Diaminobutanoate
KEGG compound C03283
Also called: alpha,gamma-Diaminobutyrate; L-2,4-Diaminobutyrate

## Properties
Formula: C4H10N2O2
Exact mass: 118.0742
Mol weight: 118.13

## Reactions
L-2,4-Diaminobutanoate + Pyruvate <=> L-Aspartate 4-semialdehyde + L-Alanine (R02293, EC 2.6.1.46)
L-Glutamate + L-Aspartate 4-semialdehyde <=> 2-Oxoglutarate + L-2,4-Diaminobutanoate (R06977, EC 2.6.1.76)
L-2,4-Diaminobutanoate + Acetyl-CoA <=> N(gamma)-Acetyldiaminobutyrate + CoA (R06978, EC 2.3.1.178)
L-2,4-Diaminobutanoate <=> 1,3-Diaminopropane + CO2 (R07650, EC 4.1.1.86)
N(alpha)-Acetyl-L-2,4-diaminobutyrate + H2O <=> L-2,4-Diaminobutanoate + Acetate (R09801, EC 3.5.1.125)

## Pathways
Glycine, serine and threonine metabolism (map00260)
Biosynthesis of various siderophores (map00975)
Metabolic pathways (map01100)
Biosynthesis of secondary metabolites (map01110)
Microbial metabolism in diverse environments (map01120)
2-Oxocarboxylic acid metabolism (map01210)
Biosynthesis of amino acids (map01230)

## Modules
Ectoine biosynthesis, aspartate => ectoine (M00033)
Ectoine degradation, ectoine => aspartate (M00919)
Schizokinen biosynthesis, glutamate => schizokinen (M01054)

## Cross-references
CAS: 1758-80-1
PubChem: 6142
ChEBI: 48950
KNApSAcK: C00001353 C00034868
PDB-CCD: DAB[PDBj]
NIKKAJI: J80.310C
